LINC00919 (Homo sapiens): relations recorded in Comparative Toxicogenomics Database

LINC00919 is affected by formaldehyde [PMID 27905399].